Organism: Homo sapiens

Complexes listed under this subunit:
[this subunit] x2, LRRC32 [PDB; PDB:8vsb]
IGHG4 x4, [this subunit] x4 [PDB; PDB:3eo1]
TGF-beta-3 complex: [this subunit] x2 [ComplexPortal, PDB; PMID 8819159, 14755292, 1333888, 19073914, 22943793, 18243111, 11850637; PDB:8v52, PDB:1tgj, PDB:1tgk]

Subunit: TGFB3